Reaction: H2O + trans-Hex-2-enoyl-CoA <-> (R)-3-Hydroxyhexanoyl-CoA (SABIO-RK)

Aeromonas caviae: enoyl-CoA hydratase 2 (EC 4.2.1.119), phaJ (O32472). Source: Expression and characterization of (R)-specific enoyl coenzyme A hydratase involved in polyhydroxyalkanoate biosynthesis by Aeromonas caviae (PMID 9457873).
  H2O + trans-Hex-2-enoyl-CoA => (R)-3-Hydroxyhexanoyl-CoA; rate law Michaelis-Menten; recombinant; pH 8, 30 °C; Vmax 0.03 katal g^-1, Km(trans-Hex-2-enoyl-CoA) 3.4e-05 M
Homo sapiens: enoyl-CoA hydratase 2 (EC 4.2.1.119), HSD17B4 (P51659). Source: Purification and properties of human D-3-hydroxyacyl-CoA dehydratase: medium-chain enoyl-CoA hydratase is D-3-hydroxyacyl-CoA dehydratase (PMID 8902629).
  trans-Hex-2-enoyl-CoA + H2O => (R)-3-Hydroxyhexanoyl-CoA; tissue liver; rate law Michaelis-Menten; pH 7.5, 30 °C; concentration(trans-Hex-2-enoyl-CoA) 0 to 0.0001 M, Vmax 0.01242 mol s^-1 g^-1, Km(trans-Hex-2-enoyl-CoA) 0.0001 M
  H2O + trans-Hex-2-enoyl-CoA => (R)-3-Hydroxyhexanoyl-CoA; tissue liver; rate law Michaelis-Menten; pH 7.5, 30 °C; Km(trans-Hex-2-enoyl-CoA) 0.0001 M, concentration(trans-Hex-2-enoyl-CoA) 0 to 0.0001 M, Vmax 0.0058 mol s^-1 g^-1
Rhodospirillum rubrum: enoyl-CoA hydratase 2 (EC 4.2.1.119), phaJ (Q2RQ36). Source: Characterization and cloning of an (R)-specific trans-2,3-enoylacyl-CoA hydratase from Rhodospirillum rubrum and use of this enzyme for PHA production in Escherichia coli (PMID 10709984).
  H2O + trans-Hex-2-enoyl-CoA => (R)-3-Hydroxyhexanoyl-CoA; rate law Michaelis-Menten; recombinant; pH 8.5; kcat 252 s^-1, concentration(trans-Hex-2-enoyl-CoA) 5e-06 to 8e-05 M, kcat/Km(trans-Hex-2-enoyl-CoA) 2.8e+07 M^-1 s^-1, Km(trans-Hex-2-enoyl-CoA) 9.1e-06 ± 1.3e-06 M, Vmax 0.01643 ± 0.0006167 mol s^-1 g^-1